Regulog: MerR - Rhizobiales
Species: Rhizobiales
Database: RegPrecise 3
Biological process: Mercury resistance
Effector: Mercury ion, (Hg2+)
Regulator family: MerR
Regulator type: Transcription factor
Regulation mode: activator
Genomes: Rhizobium sp. NGR234 (1 genes); Sinorhizobium meliloti 1021 (1 genes)
Most common sites: ACTCCGTACCATGGTACGGAAC, ACTCTGTACCATGCTACGGAAC

Regulated gene orthologs, most conserved first:
- grxC (Glutaredoxin): 2 of 2 genomes (NGR_c22270, SMa0280)
